ADH4: innate immunity interactions
Curated in InnateDB. Organism: Homo sapiens.

YWHAE interacts with ADH4 (physical association). anti tag coimmunoprecipitation, epithelial cell, embryonic kidney cell line, PMID 20462248; affinity chromatography technology, PMID 20462248